Glycerophospholipid metabolism in Synechocystis sp. (strain ATCC 27184 / PCC 6803 / Kazusa)

Class: Membrane lipid metabolism

Member: Glycerol-3-phosphate dehydrogenase [NAD(P)+], gene gpsA (slr1755), UniProt P73033, EC 1.1.1.94
  dihydroxyacetone phosphate + NADH + H(+) => sn-glycerol 3-phosphate + NAD(+) [RHEA:11092]
  dihydroxyacetone phosphate + NADPH + H(+) => sn-glycerol 3-phosphate + NADP(+) [RHEA:11096]
  Location: Cytoplasm
  Evidence for the pathway: by sequence model
